Caption: Subgroup analysis of targeting the central IL-6 inflammatory signaling pathway drugs and PLA2 inhibitors
Paper: Safety and efficacy of anti-inflammatory therapy in patients with coronary artery disease: a systematic review and meta-analysis. Ying Niu, et al. BMC Cardiovasc Disord. 2022;22:84. PMC8896203, F6
Pathway figure: Safety and efficacy of anti-inflammatory therapy in patients with coronary artery disease: a systematic review and meta-analysis
